Protein: EDC4 (enhancer of mRNA decapping 4)
Species: Homo sapiens
Database: PhosphoSitePlus regulatory sites
Protein type: RNA processing
UniProt: Q6P2E9

Modified sites with a known effect (4):
- S107 phosphorylation: IVASSDSsISSKARG | process: RNA stability, altered | note: increase formation of P bodies | PMID 30467221
- S405 phosphorylation: PDIFSSVsVPPSLKV | domain Ge1_WD40 | process: RNA stability, altered | note: increase formation of P bodies | PMID 30467221
- S583 phosphorylation: PAPADFLsLSSETKP | process: RNA stability, altered | note: increase formation of P bodies | PMID 30467221
- S855 phosphorylation: GLQEKHKsLAFHRPP | process: RNA stability, altered | note: increase formation of P bodies | PMID 30467221
